AMH signalling
Organism: Homo sapiens
Source: CellChatDB v2

Ligand -> receptor pairs (+ joins subunits):
AMH -> AMHR2+ACVR1 (secreted signaling; KEGG: hsa04060)
AMH -> AMHR2+BMPR1A (secreted signaling; KEGG: hsa04060)
AMH -> AMHR2+BMPR1B (secreted signaling; PMID 22710174)

Ligand-side genes: AMH (Anti-Muellerian hormone)
Receptor genes: ACVR1 (Activin receptor type-1); AMHR2 (Anti-Muellerian hormone type-2 receptor); BMPR1A (Bone morphogenetic protein receptor type-1A); BMPR1B (Bone morphogenetic protein receptor type-1B)